Pathway figure: Substrates of PD enzymes identified by proteomics.(A) The PINK1-parkin mitophagy pathway
Paper: Proteomics; applications in familial Parkinson’s disease. Yan Li, et al. J Neurochem. ;151(4):446-458. PMC6814454, F2
Text mining of the figure suggests these Homo sapiens genes: PINK1, LRRK2, GDI1

Caption: Substrates of PD enzymes identified by proteomics.(A) The PINK1-parkin mitophagy pathway. PTEN-induced kinase 1 (PINK1, pink) is a serine-threonine type kinase that is directed to mitochondria and is stabilized on the surface of depolarized mitochondria. Once stabilized, PINK1 will phosphorylated both ubiquitin (Ub, black) and a ubiquitin-like domain on the cytosolic E3 ligase parkin (green). Activated parkin then adds phosphor-ubiquitin (pUb) to proteins on the outer mitochondrial membrane (OMM), leading to their degradation and turnover of the mitochondria by mitophagy.(B) The kinase domain of Leucine-rich repeat kinase 2 (LRRK2) can phosphorylate Rab proteins on the surface of organelles, including damaged lysosomes but also perhaps other membranes. Phosphorylated Rabs (pRabs) show diminished interaction with GDP-dissociation inhibitor (GDI) proteins which normally prevent the insertion of Rabs into membranes via their C-terminal lipidation motifs. pRabs may interact with effector proteins and undergo cycles of GTP to GDP hydrolysis. Adapted largely from ().
